A KEGG ortholog group

[Pathways]
Viral life cycle - HIV-1 (map03250)
Virion - Human immunodeficiency virus (map03260)

[Functional classification]
KEGG Orthology (KO) > Brite Hierarchies > Viral protein families > Viral proteins
Viral proteins > ssRNA-RT viruses > Human immunodeficiency virus

The ortholog described above: HIV-1 nucleocapsid protein
KEGG ortholog K25664
Symbol: NC

[References]
Negroni M and Buc H. Recombination during reverse transcription: an evaluation of the role of the nucleocapsid protein. J Mol Biol 286:15-31 (1999) PMID:9931246
